KRT33A: pathway-derived functional interactions
Reactome functional interaction network. Organism: Homo sapiens.

- KRT33A is functionally linked, without direction, to [same complex, shared input] KRT1, KRT2, KRT3, KRT4, KRT5, KRT6A, KRT6B, KRT6C, KRT7, KRT71, KRT72, KRT73, KRT74, KRT75, KRT76, KRT77, KRT78, KRT79, KRT8, KRT80, KRT81, KRT82, KRT83, KRT84, KRT85, KRT86.